deoxyhangtaimycin biosynthetic gene cluster from Streptomyces spectabilis (MIBiG BGC0002657)

Organism: Streptomyces spectabilis (NCBI taxon 68270)
Biosynthetic class: PKS; NRPS, Type I
Locus: CP023690.1, positions 8843425-8924101. Evidence linking the locus to the compound: Knock-out studies; Enzymatic assays
Annotation: completeness unknown, quality questionable.

Compounds
- deoxyhangtaimycin

Genes, in cluster order
- CP982_37530 (QEV63697.1): HAD family phosphatase. predicted role: biosynthetic, additional
- CP982_37535 (QEV63698.1): Lrp/AsnC family transcriptional regulator. predicted role: regulatory
- CP982_37540 (QEV63699.1): APC family permease
- CP982_37545 (QEV63700.1): FUSC family protein
- CP982_37550 (QEV63701.1): phytase
- CP982_37555 (QEV63702.1): hydrolase
- CP982_37560 (QEV63703.1): lactonase family protein
- CP982_37565 (QEV63704.1): hypothetical protein
- CP982_37570 (QEV63705.1): ATPase
- CP982_37575 (QEV63706.1): uracil-DNA glycosylase. EC 3.2.2.27
- CP982_37580 (QEV63707.1): isoprenylcysteine carboxylmethyltransferase family protein
- CP982_37585 (QEV63708.1): exo-alpha-sialidase
- CP982_37590 (QEV63709.1): homocysteine S-methyltransferase. EC 2.1.1.10
- CP982_37595 (QEV63710.1): dipeptide ABC transporter ATP-binding protein. predicted role: transport
- CP982_37600 (QEV63711.1): ABC transporter permease. predicted role: transport
- CP982_37605 (QEV63712.1): ABC transporter permease. predicted role: transport
- CP982_37610 (QEV63713.1): peptide ABC transporter substrate-binding protein. predicted role: transport
- CP982_37615 (QEV63714.1): ROK family transcriptional regulator. predicted role: other
- CP982_37620 (QEV63715.1): M81 family peptidase
- CP982_37625 (QEV63716.1): ABC transporter substrate-binding protein. predicted role: biosynthetic, additional
- CP982_37630 (QEV63717.1): hypothetical protein
- CP982_37635 (QEV63718.1): hypothetical protein
- CP982_37640 (QEV63719.1): hypothetical protein
- CP982_37645 (QEV63720.1): hypothetical protein
- CP982_37650 (QEV63721.1): SARP family transcriptional regulator
- CP982_37655 (QEV63722.1): helix-turn-helix transcriptional regulator. predicted role: regulatory
- CP982_37660 (QEV63723.1): hypothetical protein
- CP982_37665 (QEV63724.1): aminoglycoside phosphotransferase family protein. predicted role: biosynthetic, additional; domains APH
- CP982_37670 (QEV63725.1): amidohydrolase
- CP982_37675 (QEV63726.1): murein L,D-transpeptidase
- CP982_37680 (QEV63727.1): NADH:flavin oxidoreductase/NADH oxidase. predicted role: biosynthetic, additional
- CP982_37685 (QEV63728.1): transcriptional regulator
- CP982_37690 (QEV63729.1): NADP oxidoreductase. predicted role: biosynthetic, additional; domains Pyr_redox_2
- CP982_37695 (QEV65162.1): hypothetical protein
- CP982_37700 (QEV63730.1): DUF305 domain-containing protein
- CP982_37705 (QEV63731.1): hypothetical protein
- CP982_37710 (QEV63732.1): TetR/AcrR family transcriptional regulator. predicted role: regulatory
- CP982_37715 (QEV63733.1): DUF2630 family protein
- CP982_37720 (QEV63734.1): HAD family hydrolase. predicted role: biosynthetic, additional
- CP982_37725 (QEV63735.1): phosphatase PAP2 family protein
- CP982_37730 (QEV63736.1): M56 family peptidase
- CP982_37735 (QEV63737.1): DUF5134 domain-containing protein
- CP982_37740 (QEV63738.1): FUSC family protein
- CP982_37745 (QEV63739.1): MarR family transcriptional regulator. predicted role: regulatory
- CP982_37750 (QEV63740.1): VOC family protein
- CP982_37755 (QEV63741.1): GNAT family N-acetyltransferase
- CP982_37760 (QEV65163.1): glycerophosphodiester phosphodiesterase
- CP982_37765 (QEV63742.1): 1-acyl-sn-glycerol-3-phosphate acyltransferase. predicted role: biosynthetic, additional
- CP982_37770 (QEV63743.1): hypothetical protein
- CP982_37775 (QEV63744.1): SDR family NAD(P)-dependent oxidoreductase. predicted role: biosynthetic, additional
- CP982_37780 (QEV63745.1): low specificity L-threonine aldolase. predicted role: biosynthetic, additional; domain order Beta_elim_lyase
- CP982_37785 (QEV63746.1): transglutaminase family protein
- CP982_37790 (QEV63747.1): hypothetical protein
- CP982_37795 (QEV63748.1): cytoplasmic protein
- CP982_37800 (QEV63749.1): 1-acyl-sn-glycerol-3-phosphate acyltransferase. predicted role: biosynthetic, additional
- CP982_37805 (QEV63750.1): thioredoxin
- CP982_37810 (QEV63751.1): flavin reductase. predicted role: biosynthetic, additional
- CP982_37815 (QEV63752.1): electron transfer flavoprotein beta subunit/FixA family protein
- CP982_37820 (QEV63753.1): electron transfer flavoprotein subunit alpha/FixB family protein
- CP982_37825 (QEV63754.1): endonuclease/exonuclease/phosphatase family protein
- CP982_37830 (QEV63755.1): aldolase
- CP982_37835 (QEV63756.1): LacI family transcriptional regulator. predicted role: regulatory
- CP982_37840 (QEV63757.1): ROK family protein. predicted role: other
- CP982_37845 (QEV63758.1): alpha-galactosidase
- CP982_37850 (QEV63759.1): carbohydrate ABC transporter substrate-binding protein. predicted role: biosynthetic, additional
- CP982_37855 (QEV63760.1): sugar ABC transporter permease. predicted role: transport
- CP982_37860 (QEV63761.1): carbohydrate ABC transporter permease. predicted role: transport
- CP982_37865 (QEV63762.1): hypothetical protein
- CP982_37870 (QEV63763.1): VOC family protein
- CP982_37875 (QEV63764.1): hypothetical protein

References: PMID 35138108